JPT2 (hematological and neurological expressed 1-like)
Signalling relations curated in SPIKE. Organism: Homo sapiens.

Interacts with: RASA4 (IP) [PMID 16169070]; SLC25A20 (IP) [PMID 16169070]; XRCC6 (IP) [PMID 16169070]